AMBRA1: pathway-derived functional interactions
Reactome functional interaction network. Organism: Homo sapiens.

AMBRA1 is acted on by [catalysis] ATG101, ATG13, PRKAA1, PRKAA2, PRKAB1, PRKAB2, PRKAG1, PRKAG2, PRKAG3, RB1CC1, ULK1.
AMBRA1 is functionally linked, without direction, to [same complex, shared input] ATG14, BECN1, DYNLL1, DYNLL2, PIK3C3, PIK3R4.